A KEGG ortholog group

[Pathways]
Integrated stress response (ISR) signaling pathway (map04156)

[Diseases]
Developmental delay, leukoencephalopathy, and neurologic decompensation (H02457)

[Functional classification]
KEGG Orthology (KO) > Brite Hierarchies > Protein families: metabolism > Protein kinases
KEGG Orthology (KO) > Brite Hierarchies > Protein families: genetic information processing > Translation factors
Enzymes > 2. Transferases > 2.7  Transferring phosphorus-containing groups > 2.7.11  Protein-serine/threonine kinases > 2.7.11.1  non-specific serine/threonine protein kinase
Protein kinases > Serine/threonine kinases: Other > PEK family [OT]
Translation factors > Eukaryotic type > Initiation factors > Initiation associated factors

This ortholog is eukaryotic translation initiation factor 2-alpha kinase 1.
KEGG ortholog K16194
Symbol: EIF2AK1
EC: 2.7.11.1

[Genes in model organisms]
Homo sapiens (human): EIF2AK1
Mus musculus (house mouse): Eif2ak1
Rattus norvegicus (rat): Eif2ak1
Danio rerio (zebrafish): eif2ak1
Schizosaccharomyces pombe (fission yeast): hri1, hri2

[Cross-references]
GO: 0004694

[References]
Omasa T et al. Molecular cloning and sequencing of the human heme-regulated eukaryotic initiation factor 2 alpha (eIF-2 alpha) kinase from bone marrow culture. DNA Seq 13:133-7 (2002) doi:10.1080/10425170290023428
Chen JJ and London IM. Regulation of protein synthesis by heme-regulated eIF-2 alpha kinase. Trends Biochem Sci 20:105-8 (1995) PMID:7709427
